Curated chemical-gene interactions, Comparative Toxicogenomics Database
Organism: Mus musculus

Effects on cell and tissue processes:
- the compound inhibits the reaction [[acyl-ghrelin affects cellular calcium ion homeostasis] which results in increased abundance of Calcium], in Hypothalamus, Neurons, Intracellular Space (PMID 28877214)

Compound: Mibefradil (MeSH D020748)
